MNXR188790: Palmitoyl Coenzyme A Hydrolase

Reaction: propanoate + H(+) + CoA = propanoyl-CoA + H2O
Mass and charge balanced.
EC numbers: 2.3.1.226 (carboxymethylproline synthase); 2.3.1.30 (serine O-acetyltransferase); 2.3.3.13 (2-isopropylmalate synthase); 3.1.2; 3.1.2.17 ((S)-methylmalonyl-CoA hydrolase); 3.1.2.18 (ADP-dependent short-chain-acyl-CoA hydrolase); 3.1.2.2 (palmitoyl-CoA hydrolase); 3.1.2.20 (acyl-CoA hydrolase); 3.1.2.23 (4-hydroxybenzoyl-CoA thioesterase)

The same reaction in each source database:
- BiGG RE2649C (Palmitoyl Coenzyme A Hydrolase): Coenzyme A + H+ + Propionate (n-C3:0) = H2O H2O + Propanoyl-CoA
- BiGG RE2649M (Palmitoyl Coenzyme A Hydrolase): Coenzyme A + H+ + Propionate (n-C3:0) = H2O H2O + Propanoyl-CoA
- BiGG RE2649X (RE2649): Coenzyme A + H+ + Propionate (n-C3:0) = H2O H2O + Propanoyl-CoA
- MetaCyc RXN-7938: propanoyl-CoA + H2O => H+ + coenzyme A + propanoate
- Rhea 40103: propanoyl-CoA + H2O = propanoate + CoA + H(+)
- SABIO-RK 7139: H2O + Propanoyl-CoA = Coenzyme A + Propanoate
- ModelSEED rxn24522 (propionyl-CoA hydrolase; RXN-7938.c): H2O + Propionyl-CoA = CoA + H+ + Propionate
- ModelSEED rxn24523 (propionyl-CoA hydrolase; RXN-7938.m): H2O + Propionyl-CoA = CoA + H+ + Propionate
- VMH RE2649C: Water + Propanoyl-CoA => h + Coenzyme A + Propionate
- VMH RE2649M: Water + Propanoyl-CoA => h + Coenzyme A + Propionate
- VMH RE2649X: Water + Propanoyl-CoA => h + Coenzyme A + Propionate
